GML, glycosylphosphatidylinositol anchored molecule like (Macaca mulatta)

Lipid-related gene in the LIPID MAPS Proteome Database (LMP014160). UniProt F7GMW3.

Map Location: chromosome:8
Domains: CD59 antigen; CD59 antigen, conserved site; Ly-6 antigen / uPA receptor -like